MNXR102908: Phospholipid: diacylglycerol acyltransferase (18:1(9Z))

Reaction: 1,2-Diacyl-sn-glycerol (1-hexadecanoyl,2-(11Z)-octadecenoyl, 16:0/18:1(11Z)) (MNXM145578) + 1-(11Z)-octadecenoyl,2-(9Z)-octadecenoyl-sn-glycerol 3-phosphate (MNXM145677) = Triacylglycerol (16:0/18:1(11Z)/18:1(9Z)) (MNXM728646) + 1-(11E-octadecenoyl)-sn-glycero-3-phosphate (MNXM732145)
Not balanced or not checked.
Compounds:
- 1,2-Diacyl-sn-glycerol (1-hexadecanoyl,2-(11Z)-octadecenoyl, 16:0/18:1(11Z)) (MNXM145578; biggM:12dgr16018111Z)
- 1-(11Z)-octadecenoyl,2-(9Z)-octadecenoyl-sn-glycerol 3-phosphate (MNXM145677; biggM:pa18111Z1819Z)
- Triacylglycerol (16:0/18:1(11Z)/18:1(9Z)) (MNXM728646; biggM:tag16018111Z1819Z)
- 1-(11E-octadecenoyl)-sn-glycero-3-phosphate (MNXM732145; slm:000020617), C21H39O7P, charge -2, SMILES CCCCCC/C=C/CCCCCCCCCC(=O)OC[C@@H](O)COP(=O)([O-])[O-]

The same reaction in each source database:
- BiGG PLDAGAT16018111Z1819Z3 (Phospholipid: diacylglycerol acyltransferase (18:1(9Z))): 1-octadec-11-enoyl-sn-glycerol 3-phosphate + Triacylglycerol (16:0/18:1(11Z)/18:1(9Z)) = 1,2-Diacyl-sn-glycerol (1-hexadecanoyl,2-(11Z)-octadecenoyl, 16:0/18:1(11Z)) + 1-(11Z)-octadecenoyl,2-(9Z)-octadecenoyl-sn-glycerol 3-phosphate
